Candidate Homo sapiens genes, from OCR of the figure and alias matching: TLR2, RAC1, TOLLIP, TIRAP, FADD, LBP, CD14, TAB2, IRAK4, MKKS, TRAF6, CD40, CD6, CTSK, CPO, TLR9, TLR3

Caption: Toll-like receptor signaling pathway showing the annotated and non-annotated proteins. Proteins appearing in our transcriptome are represented in green color and absent proteins in white color.
Paper: Characterization of the rainbow trout spleen transcriptome and identification of immune-related genes. Ali Ali, et al. Front Genet. 2014;5:348. PMC4196580, Figure 6
Pathway figure: Toll-like receptor signaling pathway showing the annotated and non-annotated proteins
